MNXR153959: reaction in the MetaNetX namespace

Reaction: 3'-hydroxy-simvastatin-lactone form (MNXM744436) [side 1] = 3'-hydroxy-simvastatin-lactone form (MNXM744436) [side 2]
Mass and charge balanced. Transport between compartments.
Compounds:
- 3'-hydroxy-simvastatin-lactone form (MNXM744436; biggM:3hsmv), C25H38O6, charge 0, SMILES CCC(C)(C)C(=O)OC1CC(C)=CC2=CC(O)C(C)C(CCC3CC(O)CC(=O)O3)C21

The same reaction in each source database:
- BiGG 3HSMVitr: 3'-hydroxy-simvastatin-lactone form [cytosol] = 3'-hydroxy-simvastatin-lactone form [endoplasmic reticulum]
- VMH 3HSMVitr: 3-hydroxy-simvastatin-lactone form [endoplasmic reticulum] => 3-hydroxy-simvastatin-lactone form [cytosol]
